# dTDP-4-oxo-2,6-dideoxy-L-mannose
KEGG compound C11927

## Properties
Formula: C16H24N2O14P2
Exact mass: 530.0703
Mol weight: 530.31

## Reactions
dTDP-4-oxo-2,6-dideoxy-D-allose <=> dTDP-4-oxo-2,6-dideoxy-L-mannose (R06433, EC 5.1.3.-)
dTDP-4-oxo-2,6-dideoxy-L-mannose + NADPH + H+ <=> dTDP-L-olivose + NADP+ (R06434)
dTDP-4-dehydro-beta-L-rhamnose <=> dTDP-4-oxo-2,6-dideoxy-L-mannose (R06445)
dTDP-4-oxo-2,6-dideoxy-D-glucose <=> dTDP-4-oxo-2,6-dideoxy-L-mannose (R08597, EC 5.1.3.-)
S-Adenosyl-L-methionine + dTDP-4-oxo-2,6-dideoxy-L-mannose <=> S-Adenosyl-L-homocysteine + dTDP-3-O-methyl-4-oxo-2,6-dideoxy-L-mannose (R11041, EC 2.1.1.-)

## Pathways
Polyketide sugar unit biosynthesis (map00523)
Metabolic pathways (map01100)
Biosynthesis of secondary metabolites (map01110)
Biosynthesis of nucleotide sugars (map01250)

## Modules
dTDP-L-oleandrose biosynthesis (M00799)
dTDP-L-olivose biosynthesis (M00801)

## Cross-references
PubChem: 14088
ChEBI: 29724
J-GLOBAL: J2.777.820H
